Automatic matches of the figure's words to Homo sapiens gene names (unchecked): TKT, ATF4, CAD, MTHFD2

Caption: A. Left to right: Schematic of purine and pyrimidine nucleotides indicating the donors of carbon and nitrogen atoms that form nucleotides. The small molecules are color coded according to the contributing metabolic pathways from which they are commonly derived, shown schematically to the right.B. Transcriptional and post-translational mechanisms contributing to de novo nucleotide synthesis downstream of the AKT-mTORC1 pathway. Left to right: AKT-mediated phosphorylation of the non-oxidative PPP enzyme TKT and SREBP-mediated regulation of the oxidative PPP enhance the production of ribose-5-phosphate, which can then be used for nucleotide synthesis by conversion to phospho-ribosyl pyrophosphate through the enzyme PRPS, the levels of which are elevated upon MYC activation. MYC promotes glutamine uptake and stimulates expression of several genes encoding enzymes of both purine and pyrimidine synthesis pathways. In addition to being downstream of mTORC1, SREBP and MYC can also be stabilized via AKT-mediated inhibition of GSK3. ATF4 activation downstream of mTORC1 contributes to enhanced purine synthesis through the induction of serine biosynthesis enzymes and the mitochondrial tetrahydrofolate cycle enzyme MTHFD2, thus supplying both glycine and one-carbon formyl units. mTORC1 acutely stimulates pyrimidine synthesis through the S6K1-mediated phosphorylation of the pyrimidine synthesis enzyme CAD. The newly synthesized purine and pyrimidines are used for the synthesis of RNA, predominantly rRNA for ribosome biogenesis, and DNA in proliferating cells.NADPH, nicotinamide adenine dinucleotide phosphate (reduced), PPP, Pentose Phosphate Pathway; TKT, transketolase, SREBP: Sterol regulatory element binding proteins; PRPS, phosphoribosyl pyrophosphate synthase; MTHFD2, methylenetetrahydrofolate dehydrogenase 2, ATF4, activating transcription factor 4; mTORC1, mTOR complex 1.
Paper: The PI3K-AKT network at the interface of oncogenic signalling and cancer metabolism. Gerta Hoxhaj, et al. Nat Rev Cancer. ;20(2):74-88. PMC7314312, F4
Pathway figure: PI3K-AKT network at the interface of oncogenic signalling and cancer metabolism
